# 4-hydroxybenzoate 3-monooxygenase [NAD(P)H]
EC 1.14.13.33
Class: Oxidoreductases > Acting on paired donors, with incorporation or reduction of molecular oxygen > With NADH or NADPH as one donor, and incorporation of one atom of oxygen into the other donor
Systematic name: 4-hydroxybenzoate,NAD(P)H:oxygen oxidoreductase (3-hydroxylating)
Also called: 4-hydroxybenzoate 3-monooxygenase (reduced nicotinamide adenine dinucleotide (phosphate)); 4-hydroxybenzoate-3-hydroxylase; 4-hydroxybenzoate 3-hydroxylase

Reaction:
* 4-hydroxybenzoate + NAD(P)H + H+ + O2 = 3,4-dihydroxybenzoate + NAD(P)+ + H2O

Reactions in KEGG:
* 4-Hydroxybenzoate + Oxygen + NADPH + H+ <=> 3,4-Dihydroxybenzoate + NADP+ + H2O (R01298)
* 4-Hydroxybenzoate + Oxygen + NADH + H+ <=> 3,4-Dihydroxybenzoate + NAD+ + H2O (R01296)

Substrates:
* 4-hydroxybenzoate; NADH; NADPH; H+; O2

Products:
* 3,4-dihydroxybenzoate; NAD+; NADP+; H2O

Pathways:
* Benzoate degradation (map00362)
* Metabolic pathways (map01100)
* Microbial metabolism in diverse environments (map01120)

Comment:
* A flavoprotein (FAD). The enzyme from Corynebacterium cyclohexanicum is highly specific for 4-hydroxybenzoate, but uses NADH and NADPH at approximately equal rates (cf. EC 1.14.13.2 4-hydroxybenzoate 3-monooxygenase). It is less specific for NADPH than EC 1.14.13.2.

Orthologs:
* 4-hydroxybenzoate 3-monooxygenase [NAD(P)H] (PHHA, K29129)

History:
* EC 1.14.13.33 created 1989, modified 1999

References:
* Fujii T and Kaneda T. Purification and properties of NADH/NADPH-dependent p-hydroxybenzoate hydroxylase from Corynebacterium cyclohexanicum. Eur J Biochem 147:97-104 (1985) PMID:3971979
* Seibold B et al. 4-Hydroxybenzoate hydroxylase from Pseudomonas sp. CBS3. Purification, characterization, gene cloning, sequence analysis and assignment of structural features determining the coenzyme specificity. Eur J Biochem 239:469-78 (1996) PMID:8706756
